Proadifen
Equus caballus, Comparative Toxicogenomics Database, MeSH D011335

Proadifen analog results in decreased activity of protein:
- BCHE (PMID 236606)
